GCK
Organism: Homo sapiens
Identifier: P35557
Protein name: Hexokinase-4

Regulation collected from pathway and interaction resources:
- GCKR (Glucokinase regulatory protein) inhibits GCK [BioGRID, HINT, HPRD, IntAct, LMPID, Lit-BM-17, SPIKE, Wang; PMID 10601273, 22038520, 11522786, 26620281, 11473043, 8626423, 9000692, 32296183, 17145710]
- BAD (Bcl2-associated agonist of cell death) activates GCK [SPIKE; PMID 19641507]
- DUSP12 (Dual specificity protein phosphatase 12) acts on GCK [DEPOD; PMID 10913113]
- Signalling regulators without a cited paper, each activates GCK: AAAS, AKT1, ARNT, CREBBP, EP300, FOXA2, HIF1A, HNF4A, NUP153, NUP155, NUP188, NUP205, NUP210, NUP214, NUP35, NUP42, NUP43, NUP50, NUP85, NUP88, NUP93, NUP98, POM121, PREB, RAE1, RANBP2, SEH1L, TPR [Wang]; CD40LG, SCYL1, TRAF2 [KEGG]
- SREBF1 (Sterol regulatory element-binding protein 1) induces transcription of GCK [ExTRI, NTNU.Curated, TFactS; PMID 10535992, 11855808, 15123649, 16380121, 16834571, 17686483, 19366697]
- PDX1 (Pancreas/duodenum homeobox protein 1) induces transcription of GCK [DoRothEA-A, ExTRI, HTRI, HTRIdb, JASPAR, SIGNOR, TFactS, TRRD, TRRUST, DoRothEA confidence A; PMID 11825903, 12426319, 24157940, 8866550, 9453241]
- FOXO1 (Forkhead box protein O1) induces transcription of GCK [ExTRI, NTNU.Curated, TFactS; PMID 16492665, 18805788, 19740748]
- HNF4A (Hepatocyte nuclear factor 4-alpha) induces transcription of GCK [ExTRI, HOCOMOCO, JASPAR, NTNU.Curated, TRRUST, DoRothEA confidence C; PMID 14612449, 18805788, 19740748]
- NEUROD1 (Neurogenic differentiation factor 1) induces transcription of GCK [ExTRI, KEGG; PMID 12540614, 14752053, 24732800]
- PAX6 (Paired box protein Pax-6) induces transcription of GCK [ExTRI, KEGG, Pavlidis2021, RegNetwork, TRED, DoRothEA confidence A; PMID 12426319, 15047618, 22778220]
- SP1 (Transcription factor Sp1) induces transcription of GCK [ExTRI, NTNU.Curated; PMID 17446237, 17686483, 19411616]
- HIF1A (Hypoxia-inducible factor 1-alpha) induces transcription of GCK [ExTRI, GEREDB, RegNetwork, TRED, TRRUST, DoRothEA confidence A; PMID 14612449, 15134337]
- NR0B2 (Nuclear receptor subfamily 0 group B member 2) represses transcription of GCK [ExTRI, GEREDB, NTNU.Curated; PMID 14752053, 19366697]
- PPARG (Peroxisome proliferator-activated receptor gamma) induces transcription of GCK [ExTRI, GEREDB, NTNU.Curated, RegNetwork, TRED, DoRothEA confidence D; PMID 17994217, 19366697]
- USF1 (Upstream stimulatory factor 1) induces transcription of GCK [ExTRI, RegNetwork, SIGNOR, TFactS, TRED, TRRUST, DoRothEA confidence A; PMID 12177166, 9677331]
- ESRRA (Steroid hormone receptor ERR1) induces transcription of GCK [ExTRI, NTNU.Curated; PMID 20215575]
- FOXM1 (Forkhead box protein M1) induces transcription of GCK [ExTRI, NTNU.Curated, TFactS; PMID 11460882]
- HNF1A (Hepatocyte nuclear factor 1-alpha) induces transcription of GCK [ExTRI, NTNU.Curated, TFactS; PMID 11460882]
- NR1H3 (Oxysterols receptor LXR-alpha) induces transcription of GCK [ExTRI, GEREDB, NTNU.Curated; PMID 19366697]
- Transcription factors without a cited paper, each regulates transcription of GCK: STAT1 [KEGG, PAZAR, DoRothEA confidence A]
- Small molecules without a cited paper, each acts on GCK: 449171 [CancerDrugsDB]
- Binding partners, no direction known: NKX2-2 [KEGG]; PFKFB1 [LMPID, Lit-BM-17, SPIKE; PMID 11522786, 17145710]

Intercellular roles and location: intracellular, receptor